PPP1R12B: pathway-derived functional interactions
Reactome functional interaction network. Organism: Homo sapiens.

- PPP1R12B acts on [activation, catalysis, inhibition] ROCK1.
- PPP1R12B acts on [activation] MLC1, MYL2.
- PPP1R12B acts on [catalysis] PLK1.
- PPP1R12B inhibits (-) [inhibition] CALM3, CIT, MYLK, RAC1.
- PPP1R12B inhibits (-) and is acted on by [catalysis, inhibition] RHOA, RHOB, RHOC.
- PPP1R12B is acted on by [activation, catalysis] ROCK2.
- PPP1R12B is acted on by [activation, same complex, shared input] PPP1R14A.
- PPP1R12B is acted on by [activation] OPTN.
- PPP1R12B is functionally linked, without direction, to [catalysis, inhibition] MYH10, MYH11, MYH14, MYH9, MYL12B, MYL6, MYL9, PAK1.
- PPP1R12B is functionally linked, without direction, to [same complex] PPP1CB, PPP1R12A.